Pathway figure: Schematic diagrams depicting the Wnt signaling pathways
Paper: Wnt signaling in skin organogenesis. Randall B Widelitz. Organogenesis. 2008 Apr-Jun;4(2):123-133. PMC2634258, F1
Automatic matches of the figure's words to Homo sapiens gene names (unchecked): ATP7B, CXXC5, WNT1, WNT2, WNT2B, WNT3, WNT3A, WNT4, WNT6, WNT7A, WNT7B, WNT8A, WNT8B, WNT9A, WNT9B, WNT10A, WNT10B, WNT11, WNT16, WNT5A, WNT5B, LRP6, LRP5, PTPA, AXIN1, AXIN2, DVL1, DVL1P1, DVL2, DVL3, IFT81, ACTA1, ACTA2, ACTB, ACTC1, ACTG1, ACTG2, PRRT2, PRKCA, PRKCB, PRKCD, PRKCE, PRKCG, PRKCH, PRKCI, PRKCQ, PRKCZ, PRKD3, PSMA1, PSMA2, PSMA3, PSMA4, PSMA5, PSMA6, PSMA7, PSMA8, PSMB1, PSMB10, PSMB2, PSMB3, PSMB4, PSMB5, PSMB6, PSMB7, PSMB8, PSMB9, PSMC1, PSMC2, PSMC3, PSMC4, PSMC5, PSMC6, PSMD1, PSMD10, PSMD11, PSMD12, PSMD13, PSMD14, PSMD2, PSMD3, PSMD4, PSMD5, PSMD6, PSMD7, PSMD8, PSMD9, PSME1, PSME2, PSME3, PSMF1, SEM1, USP5, MAPK8, MAPK9, MAPK10, HNF4A

Caption: Schematic diagrams depicting the Wnt signaling pathways. The canonical Wnt signaling pathway (left 2) and planar cell polarity pathway (right) are shown. Wnts, represented by yellow circles represent a large family of signaling molecules. In general, Wnts 1, 3a, 8 and 8b induce the canonical Wnt signaling pathway while Wnts 5a and 11 favor the non-canonical pathway; however, significant cross talk between these pathways has been observed. There are a number of other Wnt signaling pathways that have not been described here as their role in skin appendages is yet to be established. More detailed views are presented elsewhere.,
